ZDHHC5
Organism: Homo sapiens
Identifier: Q9C0B5
Protein name: Palmitoyltransferase ZDHHC5

Regulation collected from pathway and interaction resources:
FYN (Tyrosine-protein kinase Fyn) activates ZDHHC5 [REACH, RLIMS-P, SIGNOR, Sparser; PMID 26334723, 31547976]
NFYA+NFYB+NFYC complex induces transcription of ZDHHC5 [SIGNOR; PMID 28775165]
TP53 (Cellular tumor antigen p53) induces transcription of ZDHHC5 [SIGNOR; PMID 28775165]
hsa-miR-96 targets the mRNA of ZDHHC5 [miRTarBase; PMID 31885423]
Phosphorylation at Tyr533 by FYN [REACH, RLIMS-P, SIGNOR, Sparser; PMID 26334723, 31547976]

Intercellular roles and location: cell surface, cell surface enzyme, intracellular, plasma membrane, plasma membrane transmembrane, transmembrane
NetPath pathways: Epidermal growth factor receptor (EGFR)